Reaction: Phosphatidate (MNXM1107826) + H2O (WATER) = a 2-acyl-sn-glycerol 3-phosphate (MNXM729349) + Fatty acid (MNXM739606)
Not balanced or not checked.
Compounds:
- Phosphatidate (MNXM1107826; keggC:C00416), C5H7O8P*2, charge 0, SMILES [*]C(=O)OCC(COP(=O)(O)O)OC([*])=O
- H2O (WATER; mnx:WATER), H2O, charge 0, SMILES [H]O[H]
- a 2-acyl-sn-glycerol 3-phosphate (MNXM729349; chebi:64982), C4H6O7P*, charge -2, SMILES [*]C(=O)O[C@H](CO)COP(=O)([O-])[O-]
- Fatty acid (MNXM739606; keggC:C00162), CHO2*, charge 0, SMILES [*]C(=O)O

The same reaction in each source database:
- KEGG: Phosphatidate + H2O <=> 2-Acyl-sn-glycerol 3-phosphate + Fatty acid

Names: phospholipid sn-1 acylhydrolase
EC numbers: 3.1.1.118 (phospholipid sn-1 acylhydrolase)
Source identifiers: KEGG R12796
MetaNetX MNXR198996
